Copper Sulfate
Hyalella, Comparative Toxicogenomics Database, MeSH D019327

Effects on cell and tissue processes:
- Copper Sulfate results in decreased glycogen biosynthetic process (PMID 24325969)
- Copper Sulfate results in increased lipid catabolic process (PMID 24325969)
- Copper Sulfate results in increased superoxide dismutase activity (PMID 24325969)
- Copper Sulfate results in decreased triglyceride biosynthetic process (PMID 24325969)
